RNF14 (Homo sapiens): relations recorded in Comparative Toxicogenomics Database
Pathway Commons computed the links between genes from records about chemicals. Many just mean that two genes share a chemical or a treatment in the cited papers.

RNF14 has its expression controlled by ESR2 [PMID 20404318].
RNF14 has its state changed by AQP7 [PMID 11972053, 32406909]; AQP9 [PMID 11972053, 19341753, 32406909]; AS3MT [PMID 28537708, 32406909]; CTSL [PMID 23968587, 32406909]; GSTO1 [PMID 16930657, 32406909]; OGA; PNP [PMID 12928150, 19248796, 32406909]; SLCO1B1 [PMID 16479312, 32406909].
RNF14 is affected by (+)-catechin [PMID 24763279]; 17beta-estradiol [PMID 14699072, 20404318]; 2-methylcholine [PMID 21179406]; 4,4'-sulfonyldiphenol [PMID 34186270]; 5-aza-2'-deoxycytidine [PMID 23300844]; CGP 52608 [PMID 28238834]; FR900359 [PMID 37730182]; aristolochic acid A [PMID 33212167]; arsenite(3-) [PMID 32406909]; benzo[a]pyrene [PMID 27901495]; bisphenol A [PMID 34186270]; bortezomib [PMID 20977926]; cisplatin [PMID 23300844]; cobalt dichloride [PMID 19376846]; crocidolite asbestos [PMID 17331233]; cyclosporin A [PMID 25562108]; cylindrospermopsin [PMID 24921660]; enzyme inhibitor [PMID 23301498]; ethyl methanesulfonate [PMID 23649840]; methyl methanesulfonate [PMID 23649840]; methylmercury chloride [PMID 28001369]; paracetamol [PMID 21420995]; quercetin [PMID 21632981]; quercitrin [PMID 25193878]; trichostatin A [PMID 28542535].
RNF14 is affected by urethane [PMID 28818685]; valproic acid [PMID 25979313].
RNF14 is in a complex with G3BP1; RORA.